# Stk39 (serine threonine kinase 39)

Organism: Rattus norvegicus
Source: PhosphoSitePlus regulatory sites

Modified sites with a known effect (1):
- S380 phosphorylation: VRRVPGSsGHLHKTE | function: activity, induced | note: NKCC2 activity regulation/ increased | PMID 21553016

Protein type: EC 2.7.11.1; KINASE; Kinase, protein; Protein kinase, STE; Protein kinase, Ser/Thr (non-receptor)
UniProt: O88506
